EC 2.4.1.17: glucuronosyltransferase (BRENDA) (part 16 of 18)

Wu, Z.; Liu, H.; Wu, B. Regioselective glucuronidation of gingerols by human liver microsomes and expressed UDP-glucuronosyltransferase enzymes: reaction kinetics and activity correlation analyses for UGT1A9 and UGT2B7 (2015), J. Pharm. Pharmacol., 67, 583-596.
Organisms: Homo sapiens
Protein: UGT1A9 (O60656), UGT2B17 (O75795), UGT2B4 (P06133), UGT2B7 (P16662), UGT1A6 (P19224), UGT1A1 (P22309), UGT1A4 (P22310), UGT1A3 (P35503), UGT2B15 (P54855), UGT1A7 (Q9HAW7), UGT1A10 (Q9HAW8), UGT1A8 (Q9HAW9)
Natural substrates and products: main UGT enzymes involved in regioselective glucuronidation of gingerols are isozymes UGT1A9 and UGT2B7. Formation of 5-O-glucuronide is mainly catalysed by UGT1A9; main UGT enzymes involved in regioselective glucuronidation of gingerols are isozymes UGT1A9 and UGT2B7. UGT1A1 generates glucuronides at 4'-OH sites; main UGT enzymes involved in regioselective glucuronidation of gingerols are isozymes UGT1A9 and UGT2B7. UGT1A10 generates glucuronides at 4'-OH sites; main UGT enzymes involved in regioselective glucuronidation of gingerols are isozymes UGT1A9 and UGT2B7. UGT1A7 generates glucuronides at 4'-OH sites; main UGT enzymes involved in regioselective glucuronidation of gingerols are isozymes UGT1A9 and UGT2B7. UGT1A8 generates glucuronides at 4'-OH sites; main UGT enzymes involved in regioselective glucuronidation of gingerols are isozymes UGT1A9 and UGT2B7. UGT2B15 generates glucuronides at 4'-OH sites; main UGT enzymes involved in regioselective glucuronidation of gingerols are isozymes UGT1A9 and UGT2B7. UGT2B17 generates glucuronides at 4'-OH sites; main UGT enzymes involved in regioselective glucuronidation of gingerols are isozymes UGT1A9 and UGT2B7. UGT2B7 is the only isozyme that generates glucuronides at both 4'-OH and 5-OH sites, although a strong position preference is observed with 4'-OH of over 80.2%; no activity with gingerols by enzyme UGT1A3; no activity with gingerols by enzyme UGT1A4; no activity with gingerols by enzyme UGT1A6; no activity with gingerols by enzyme UGT2B4; UDP-glucuronate + 10-gingerol -> UDP + 10-gingerol 4'-O-beta-D-glucuronoside; UDP-glucuronate + 10-gingerol -> UDP + 10-gingerol 5-O-beta-D-glucuronoside; UDP-glucuronate + 6-gingerol -> UDP + 6-gingerol 4'-O-beta-D-glucuronoside; UDP-glucuronate + 6-gingerol -> UDP + 6-gingerol 5-O-beta-D-glucuronoside; UDP-glucuronate + 8-gingerol -> UDP + 8-gingerol 5-O-beta-D-glucuronoside; UDP-glucuronate + 8-gingerol -> UDP + 8-gingerol 4'-O-beta-D-glucuronoside; UDP-glucuronate + gingerol -> UDP + gingerol 4'-O-beta-D-glucuronoside; UDP-glucuronate + propofol -> UDP + propofol beta-D-glucuronoside; UDP-glucuronate + zidovudine -> UDP + zidovudine beta-D-glucuronoside
Substrates and products: no activity by isozyme UGT2B15 with 8-gingerol and 10-gingerol; no activity with 8-gingerol; no activity with 8-gingerol and 10-gingerol
KM: Michaelis-Menten kinetic profile, overview; substrate inhibition kinetics profile, overview; 0.0132 mM for 8-gingerol (pH 7.4, temperature not specified in the publication, isozyme UGT1A9); 0.0178 mM for 10-gingerol (pH 7.4, temperature not specified in the publication, isozyme UGT1A9); 0.0211 mM for 8-gingerol (pH 7.4, temperature not specified in the publication, isozyme UGT2B17); 0.0224 mM for 10-gingerol (pH 7.4, temperature not specified in the publication, isozyme UGT2B7); 0.0235 mM for 8-gingerol (pH 7.4, temperature not specified in the publication, isozyme UGT2B7); 0.0253 mM for 6-gingerol (pH 7.4, temperature not specified in the publication, isozyme UGT2B15); 0.0293 mM for 8-gingerol (pH 7.4, temperature not specified in the publication, isozyme UGT1A1); 0.0308 mM for 10-gingerol (pH 7.4, temperature not specified in the publication, isozyme UGT1A1); 0.0313 mM for 10-gingerol (pH 7.4, temperature not specified in the publication, isozyme UGT2B17); 0.0314 mM for 8-gingerol (pH 7.4, temperature not specified in the publication, isozyme UGT1A8); 0.033 mM for 10-gingerol (pH 7.4, temperature not specified in the publication, isozyme UGT1A8); 0.0353 mM for 10-gingerol (pH 7.4, temperature not specified in the publication, isozyme UGT1A8); 0.0488 mM for 6-gingerol (pH 7.4, temperature not specified in the publication, isozyme UGT2B17); 0.0543 mM for 6-gingerol (pH 7.4, temperature not specified in the publication, isozyme UGT1A8); 0.138 mM for 6-gingerol (pH 7.4, temperature not specified in the publication, isozyme UGT1A8); 0.158 mM for 6-gingerol (pH 7.4, temperature not specified in the publication, isozyme UGT1A9); 0.206 mM for 6-gingerol (pH 7.4, temperature not specified in the publication, isozyme UGT1A10); 0.232 mM for 6-gingerol (pH 7.4, temperature not specified in the publication, isozyme UGT1A1); 0.404 mM for 6-gingerol (pH 7.4, temperature not specified in the publication, isozyme UGT2B7)
Function: physiological function (UGT1A9 and 2B7 are the main contributors to regioselective glucuronidation of gingerols in the liver, isozyme UGT12B7 is primarily responsible for 4'-O-glucuronidation of gingerols in the liver); physiological function (UGT1A9 and 2B7 are the main contributors to regioselective glucuronidation of gingerols in the liver, isozyme UGT1A9 is primarily responsible for 5-O-glucuronidation of gingerols in the liver); physiological function (UGT1A9 and 2B7 are the main contributors to regioselective glucuronidation of gingerols in the liver, isozyme UGT2B7 is primarily responsible for 4'-O-glucuronidation of gingerols in the liver)
Localisation: microsome
Source tissue: commercial preparation; liver
pH optimum: 7.4 (assay at)
Names used: UDP-glucuronosyltransferase; UGT; UGT1A1; UGT1A10; UGT1A3; UGT1A4; UGT1A6; UGT1A7; UGT1A8; UGT1A9; UGT2B15; UGT2B17; UGT2B4; UGT2B7

Chau, N.; Elliot, D.J.; Lewis, B.C.; Burns, K.; Johnston, M.R.; Mackenzie, P.I.; Miners, J.O. Morphine glucuronidation and glucosidation represent complementary metabolic pathways that are both catalyzed by UDP-glucuronosyltransferase 2B7: kinetic, inhibition, and molecular modeling studies (2014), J. Pharmacol. Exp. Ther., 349, 126-137.
Organisms: Homo sapiens
Protein: UGT2B7 (P16662)
Natural substrates and products: morphine glucuronidation and glucosidation represent complementary metabolic pathways that are both catalyzed by UDP-glucuronosyltransferase 2B7. Glucuronidation is the dominant metabolic pathway because the binding affinity of UDP-glucuronic acid to UGT2B7 is higher than that of UDPglucose; UDP-glucuronate + morphine -> UDP + morphine-3-beta-D-glucuronide; UDP-glucuronate + morphine -> UDP + morphine-6-beta-D-glucuronide
Function: metabolism (morphine glucuronidation and glucosidation represent complementary metabolic pathways that are both catalyzed by UDP-glucuronosyltransferase 2B7. Glucuronidation is the dominant metabolic pathway because the binding affinity of UDP-glucuronic acid to UGT2B7 is higher than that of UDPglucose. Morphine-3-beta-D-glucuronide and morphine-6-beta-D-glucuronide are the major metabolites of morphine in humans)
Localisation: microsome
Source tissue: liver
Names used: UDP-glucuronosyltransferase 2B7

Zhang, Q.; Cao, Y.F.; Ran, R.X.; Li, R.S.; Wu, X.; Dong, P.P.; Zhang, Y.Y.; Hu, C.M.; Wang, W.M. Strong specific inhibition of UDP-glucuronosyltransferase 2B7 by atractylenolide I and III (2016), Phytother. Res., 30, 25-30.
Organisms: Homo sapiens
Protein: UGT2B7 (P16662)
Substrates and products: UDP-glucuronate + 4-methylumbelliferone -> UDP + 4-methylumbelliferyl-beta-D-glucuronoside
Metals and ions: Mg2+ (required)
Inhibitors (-): (4aS,8aR,9aS)-9a-hydroxy-3,8a-dimethyl-5-methylidene-4a,5,6,7,8,8a,9,9a-octahydronaphtho[2,3-b]furan-2(4H)-one (i.e. atractylenolide II, one of two important efficient herbal ingredients isolated from Atractylodes macrocepha exhibits specific inhibition towards UGT2B7, with negligible influence towards other UGT isoforms); (8aS)-3,8a-dimethyl-5-methylidene-4a,5,6,7,8,8a-hexahydronaphtho[2,3-b]furan-2(4H)-one (i.e. atractylenolide I, one of two important efficient herbal ingredients isolated from Atractylodes macrocephala, exhibits specific competitive inhibition towards UGT2B7, with negligible influence towards other UGT isoforms); in silico docking and molecular homology modeling for inhibition mechanism elucidation. Atractylenolide I exerts stronger inhibition potential than atractylenolide III towards UGT2B7, which is attributed to the different hydrogen bonds and hydrophobic interactions. Inhibition kinetic analysis for the inhibition of atractylenolide I towards UGT2B7 reveals competitive inhibition by atractylenolide I
Ki: inhibition kinetic analysis
pH optimum: 7.4 (assay at)
Temperature optimum: 37 °C (assay at)
Names used: UDP-glucuronosyltransferase 2B7; UGT2B7

Lu, L.; Zhou, J.; Shi, J.; Peng, X.J.; Qi, X.X.; Wang, Y.; Li, F.Y.; Zhou, F.Y.; Liu, L.; Liu, Z.Q. Drug-metabolizing activity, protein and gene expression of UDP-glucuronosyltransferases are significantly altered in hepatocellular carcinoma patients (2015), PLoS ONE, 10, e0127524.
Organisms: Homo sapiens
Protein: UGT1A9 (O60656), UGT2B7 (P16662), UGT1A1 (P22309), UGT1A4 (P22310) (UGT1A9 (O60656): UGT1A9; UGT1A9; UGT2B7 (P16662): UGT2B7; UGT2B7; UGT1A1 (P22309): UGT1A1; UGT1A1; UGT1A4 (P22310): UGT1A4; UGT1A4)
Natural substrates and products: UDP-glucuronate + 7-ethyl-10-hydroxycamptothecin -> UDP + 7-ethyl-10-hydroxycamptothecin 10-O-beta-D-glucuronoside (i.e. SN-38, an active metabolite of irinotecan); UDP-glucuronate + genistein -> UDP + genistein beta-D-glucuronoside; UDP-glucuronate + propofol -> UDP + propofol beta-D-glucuronoside; UDP-glucuronate + tamoxifen -> UDP + tamoxifen N-beta-D-glucuronoside; UDP-glucuronate + zidovudine -> UDP + zidovudine beta-D-glucuronoside
KM: Km values of isozymes using different specific substrates at different concentrations with healthy and hepatitis B virus-positive liver microsomes, overview
Specific activity: Vmax values of isozymes using different specific substrates with healthy and hepatitis B virus-positive liver microsomes, overview
Function: malfunction (the complete absence of UGT1A1 activity results in Crigler-Najjar's syndrome type I, brain damage, and even death); physiological function (metabolic function of UGTs can be severely influenced by hepatocellular carcinoma, analysis of alteration on the metabolism of UGTs specific substrates, translational and transcriptional activity of UGTs in hepatitis B virus-positive hepatocellular carcinoma patients, overview. In the tumor human liver microsomes, either Vmax or the clearance rates of UGT1A, UGT1A1, UGT1A4, UGT1A9 and UGT2B7 are significant lower than those of in the adjacent normal human liver microsomes. Protein and gene expressions of these isoforms are decreased in most of tumor tissues compared to the adjacent healthy tissues)
Localisation: microsome
Source tissue: hepatocellular carcinoma cell; liver
pH optimum: 7.4 (assay at)
Temperature optimum: 37 °C (assay at)
Cloning: gene UGT1A1, expression analysis and mRNA levels in healthy and hepatitis B virus-positive liver microsomes, overview; gene UGT1A4, expression analysis and mRNA levels in healthy and hepatitis B virus-positive liver microsomes, overview; gene UGT1A9, expression analysis and mRNA levels in healthy and hepatitis B virus-positive liver microsomes, overview; gene UGT2B7, expression analysis and mRNA levels in healthy and hepatitis B virus-positive liver microsomes, overview
Names used: UDP-glucuronosyltransferase; UGT1A1; UGT1A4; UGT1A9; UGT2B7

Tian, X.; Wang, C.; Ge, G.; Ning, J.; Ai, C.; Hong, J.; Cai, Y.; Huo, X.; Hou, J.; Liu, K.; Sun, H.; Ma, X. A highly selective probe for UDP-glucuronosyltransferase 2B7 (UGT2B7) in human microsomes: Isoform specificity, kinetic characterization, and applications (2015), RSC Adv., 5, 5924-5927.
Organisms: Homo sapiens
Protein: UGT2B7 (P16662)
Natural substrates and products: UDP-glucuronate + 3-epideacetycinobufagin -> UDP + 3-epideacetycinobufagin 3-beta-D-glucuronoside (3-epideacetycinobufagin is a highly isoform-specific probe substrate for 3-glucuronidation mediated by UDP-glucuronosyltransferase 2B7 determined in recombinant UGT supersomes, overview)
Substrates and products: UDP-glucuronate + 3-epideacetycinobufagin -> UDP + 3-epideacetycinobufagin 3-beta-D-glucuronoside
Inhibitors (-): 3'-azido-3'-deoxythymidin (slight inhibition); bilirubin (very low inhibition); diclofenac (high inhibition); fluconazole (high inhibition); Mefenamic acid (almoste complete inhibition); morphine; Phenylbutazone (very low inhibition)
KM: Michaelis-Menten kinetics with substrate 3-epideacetycinobufagin; 0.0444 mM for 3-epideacetycinobufagin (pH and temperature not specified in the publication)
Function: metabolism (as an important isoform among the UGT superfamily, the enzyme UGT2B7 is involved in the glucuronidation of many clinically important drugs)
Localisation: microsome
Source tissue: liver
Application: diagnostics (3-epideacetycinobufagin can be used specially to measure the catalytic activity of UGT2B7 in biological samples due to its exclusive substrate specificty for the compound)
Names used: UDP-glucuronosyltransferase 2B7; UGT2B7

Miners, J.O.; Chau, N.; Rowland, A.; Burns, K.; McKinnon, R.A.; Mackenzie, P.I.; Tucker, G.T.; Knights, K.M.; Kichenadasse, G. Inhibition of human UDP-glucuronosyltransferase enzymes by lapatinib, pazopanib, regorafenib and sorafenib Implications for hyperbilirubinemia (2017), Biochem. Pharmacol., 129, 85-95 .
Organisms: Homo sapiens
Substrates and products: 4-methylumbelliferone + UDP-glucuronate -> UDP + 4-methylumbelliferyl-beta-D-glucuronide
Metals and ions: Mg2+ (4 mM used in assay conditions)
Inhibitors (-): lapatinib; isoforms UGT2B4, UGT2B7, UGT2B15 and UGT2B17 are not inhibited by lapatinib. Isoforms UGT2B4 and UGT2B17 are not inhibited by pazopanib. Isoforms UGT2B4 and UGT2B15 are not inhibited by regorafenib; pazopanib; regorafenib; sorafenib
IC50: 0.000045 mM for regorafenib (isoform UGT1A1, at pH 7.4, temperature not specified in the publication); 0.000066 mM for sorafenib (isoform UGT1A1, at pH 7.4, temperature not specified in the publication); 0.000187 mM for pazopanib (isoform UGT1A8, at pH 7.4, temperature not specified in the publication); 0.000261 mM for regorafenib (isoform UGT1A9, at pH 7.4, temperature not specified in the publication); 0.000306 mM for sorafenib (isoform UGT1A9, at pH 7.4, temperature not specified in the publication); 0.000317 mM for sorafenib (isoform UGT1A7, at pH 7.4, temperature not specified in the publication); 0.000383 mM for regorafenib (isoform UGT1A7, at pH 7.4, temperature not specified in the publication); 0.000536 mM for lapatinib (isoform UGT1A1, at pH 7.4, temperature not specified in the publication); 0.000805 mM for pazopanib (isoform UGT1A7, at pH 7.4, temperature not specified in the publication); 0.0011 mM for pazopanib (isoform UGT1A1, at pH 7.4, temperature not specified in the publication); 0.0011 mM for lapatinib (isoform UGT1A7, at pH 7.4, temperature not specified in the publication); 0.0011 mM for lapatinib (isoform UGT1A9, at pH 7.4, temperature not specified in the publication); 0.0015 mM for lapatinib (isoform UGT1A8, at pH 7.4, temperature not specified in the publication); 0.00159 mM for sorafenib (isoform UGT1A8, at pH 7.4, temperature not specified in the publication); 0.002 mM for pazopanib (isoform UGT1A9, at pH 7.4, temperature not specified in the publication); 0.0023 mM for lapatinib (isoform UGT1A3, at pH 7.4, temperature not specified in the publication); 0.0034 mM for lapatinib (isoform UGT1A6, at pH 7.4, temperature not specified in the publication); 0.0035 mM for pazopanib (isoform UGT1A6, at pH 7.4, temperature not specified in the publication); 0.0039 mM for regorafenib (isoform UGT1A6, at pH 7.4, temperature not specified in the publication); 0.0042 mM for sorafenib (isoform UGT1A6, at pH 7.4, temperature not specified in the publication); 0.0052 mM for regorafenib (isoform UGT1A8, at pH 7.4, temperature not specified in the publication); 0.0075 mM for pazopanib (isoform UGT1A10, at pH 7.4, temperature not specified in the publication); 0.0076 mM for sorafenib (isoform UGT1A10, at pH 7.4, temperature not specified in the publication); 0.0082 mM for lapatinib (isoform UGT1A10, at pH 7.4, temperature not specified in the publication); 0.0085 mM for regorafenib (isoform UGT1A10, at pH 7.4, temperature not specified in the publication); 0.0092 mM for lapatinib (isoform UGT1A4, at pH 7.4, temperature not specified in the publication); 0.0113 mM for pazopanib (isoform UGT1A4, at pH 7.4, temperature not specified in the publication); 0.016 mM for regorafenib (isoform UGT1A4, at pH 7.4, temperature not specified in the publication); 0.0161 mM for sorafenib (isoform UGT1A4, at pH 7.4, temperature not specified in the publication); 0.0193 mM for regorafenib (isoform UGT1A3, at pH 7.4, temperature not specified in the publication); 0.0198 mM for pazopanib (isoform UGT2B7, at pH 7.4, temperature not specified in the publication); 0.0215 mM for sorafenib (isoform UGT2B17, at pH 7.4, temperature not specified in the publication); 0.0273 mM for sorafenib (isoform UGT1A3, at pH 7.4, temperature not specified in the publication); 0.0355 mM for pazopanib (isoform UGT1A3, at pH 7.4, temperature not specified in the publication); 0.0391 mM for regorafenib (isoform UGT2B17, at pH 7.4, temperature not specified in the publication); 0.0442 mM for pazopanib (isoform UGT2B15, at pH 7.4, temperature not specified in the publication); 0.0522 mM for sorafenib (isoform UGT2B7, at pH 7.4, temperature not specified in the publication); 0.0544 mM for sorafenib (isoform UGT2B4, at pH 7.4, temperature not specified in the publication); 0.0587 mM for sorafenib (isoform UGT2B15, at pH 7.4, temperature not specified in the publication); 0.0655 mM for regorafenib (isoform UGT2B7, at pH 7.4, temperature not specified in the publication)
Localisation: microsome
Source tissue: liver
Cloning: expressed in HEK-293 cells
Names used: UDP-glucuronosyltransferase; UGT 1A10 (isoform); UGT 1A3 (isoform); UGT 1A4 (isoform); UGT 1A6 (isoform); UGT 1A7 (isoform); UGT 1A8 (isoform); UGT 1A9 (isoform); UGT 2B15 (isoform); UGT 2B17 (isoform); UGT 2B4 (isoform); UGT 2B7 (isoform); UGT1A1 (isoform)

Uno, Y.; Takahira, R.; Murayama, N.; Onozeki, S.; Kawamura, S.; Uehara, S.; Ikenaka, Y.; Ishizuka, M.; Ikushiro, S.; Yamazaki, H. Functional and molecular characterization of UDP-glucuronosyltransferase 2 family in cynomolgus macaques (2019), Biochem. Pharmacol., 163, 335-344 .
Organisms: Macaca fascicularis
Protein: A0A4Y1K7J9, A0A4Y1KAF7 (A0A4Y1K7J9: isoform UGT2A2; A0A4Y1KAF7: isoform UGT2A1)
Natural substrates and products: UDP-alpha-D-glucuronate + acceptor -> UDP + acceptor beta-D-glucuronoside
Substrates and products: 4-methylumbelliferone + UDP-glucuronate -> UDP + 4-methylumbelliferyl beta-D-glucuronide (the reaction occurs with isoform UGT2B20); 4-nitrophenol + UDP-glucuronate -> UDP + 4-nitrophenyl beta-D-glucuronide (the reaction occurs with isoform UGT2B30); estradiol + UDP-glucuronate -> UDP + estradiol 17-O-glucuronide (the reaction occurs with isoforms UGT2B9 and UGT2B30); imipramine + UDP-glucuronate -> UDP + imipramine D-glucuronide (the reaction occurs with isoform UGT2B20); isoforms UGT2B9 and UGT2B30 do not show activities in estradiol 3-O-glucuronidation; morphine + UDP-glucuronate -> UDP + morphine 3-O-glucuronide (the reaction occurs with isoforms UGT2B9 and UGT2B30); UDP-alpha-D-glucuronate + estradiol -> UDP + estradiol beta-D-glucuronoside; UDP-alpha-D-glucuronate + morphine -> UDP + morphine beta-D-glucuronoside
KM: 0.0095 mM for estradiol (isoform UGT2B30, at pH 7.4, temperature not specified in the publication); 0.013 mM for estradiol (isoform UGT2B9, at pH 7.4, temperature not specified in the publication); 1.2 mM for morphine (isoform UGT2B30, at pH 7.4, temperature not specified in the publication); 1.3 mM for morphine (isoform UGT2B9, at pH 7.4, temperature not specified in the publication); 2.3 mM for estradiol (enzyme from liver microsome, at pH 7.4, temperature not specified in the publication); 2.7 mM for morphine (enzyme from liver microsome, at pH 7.4, temperature not specified in the publication)
Source tissue: jejunum (predominant expression of isoform UGT2B9); kidney (predominant expression of isoforms UGT2A3 and UGT2B18); liver (predominant expression of isoforms UGT2B19, UGT2B23, UGT2B33, UGT2B30, UGT2B20); nasal mucosa (predominant expression of isoform UGT2A1); nasal mucosa (predominant expression of isoform UGT2A2)
Cloning: expressed in Saccharomyces cerevisiae strain AH22
Names used: UDP-glucuronosyltransferase 2; UGT2A1 (isoform); UGT2A2 (isoform); UGT2A3 (isoform); UGT2B18 (isoform); UGT2B19 (isoform); UGT2B20 (isoform); UGT2B23 (isoform); UGT2B30 (isoform); UGT2B33 (isoform); UGT2B9 (isoform)

Korprasertthaworn, P.; Chau, N.; Nair, P.; Rowland, A.; Miners, J. Inhibition of human UDP-glucuronosyltransferase (UGT) enzymes by kinase inhibitors Effects of dabrafenib, ibrutinib, nintedanib, trametinib and BIBF 1202 (2019), Biochem. Pharmacol., 169, 113616 .
Organisms: Homo sapiens
Protein: UGT2B15 (A0A0G2JMZ5), UGT2B7 (D6RH08), UGT1A9 (O60656), UGT2B4 (P06133), UGT2B7 (P16662), UGT1A6 (P19224), UGT1A1 (P22309), UGT1A4 (P22310), UGT1A3 (P35503), UGT1A7 (Q9HAW7), UGT1A10 (Q9HAW8), UGT1A8 (Q9HAW9)
Substrates and products: beta-estradiol + UDP-glucuronate -> UDP + beta-estradiol 3-O-glucuronide; propofol + UDP-glucuronate -> UDP + propofol beta-D-glucuronoside; trifluoperazine + UDP-glucuronate -> UDP + trifluoperazine beta-D-glucuronoside
Metals and ions: Mg2+ (4 mM used in assay conditions)
Activators (+): BIBF 1202 (100% activity at 0.05 mM); BIBF 1202 (105% activity at 0.01 mM); ibrutinib (about 130% activity at 0.05 mM); nintedanib (about 105% activity at 0.01 mM); nintedanib (about 105% activity at 0.05 mM)
Inhibitors (-): BIBF 1202 (about 60% residual activity at 0.05 mM; about 70% residual activity at 0.05 mM; about 75% residual activity at 0.05 mM; about 75% residual activity at 0.05 mM; about 75% residual activity at 0.05 mM; about 85% residual activity at 0.05 mM; about 85% residual activity at 0.05 mM; about 87% residual activity at 0.05 mM; about 90% residual activity at 0.05 mM; about 90% residual activity at 0.05 mM); dabrafenib (about 10% residual activity at 0.05 mM; about 17% residual activity at 0.05 mM; about 30% residual activity at 0.05 mM; about 38% residual activity at 0.05 mM; about 40% residual activity at 0.05 mM; about 40% residual activity at 0.05 mM; about 55% residual activity at 0.05 mM; about 59% residual activity at 0.05 mM; about 5% residual activity at 0.05 mM; about 68% residual activity at 0.05 mM; about 8% residual activity at 0.05 mM; about 8% residual activity at 0.05 mM); ibrutinib (about 12% residual activity at 0.05 mM; about 12% residual activity at 0.05 mM; about 12% residual activity at 0.05 mM; about 20% residual activity at 0.05 mM; about 20% residual activity at 0.05 mM; about 20% residual activity at 0.05 mM; about 25% residual activity at 0.05 mM; about 2% residual activity at 0.05 mM; about 50% residual activity at 0.05 mM; about 5% residual activity at 0.05 mM; about 5% residual activity at 0.05 mM); nintedanib (about 10% residual activity at 0.05 mM; about 15% residual activity at 0.05 mM; about 18% residual activity at 0.05 mM; about 1% residual activity at 0.05 mM; about 25% residual activity at 0.05 mM; about 38% residual activity at 0.05 mM; about 3% residual activity at 0.05 mM; about 40% residual activity at 0.05 mM; about 5% residual activity at 0.05 mM; about 5% residual activity at 0.05 mM); trametinib (about 10% residual activity at 0.05 mM; about 25% residual activity at 0.05 mM; about 25% residual activity at 0.05 mM; about 25% residual activity at 0.05 mM; about 2% residual activity at 0.05 mM; about 30% residual activity at 0.05 mM; about 45% residual activity at 0.05 mM; about 45% residual activity at 0.05 mM; about 5% residual activity at 0.05 mM; about 60% residual activity at 0.05 mM; about 6% residual activity at 0.05 mM; about 85% residual activity at 0.05 mM)
IC50: 0.0005 mM for nintedanib (isoform UGT1A9, at pH 7.4, temperature not specified in the publication); 0.0007 mM for ibrutinib (isoform UGT1A7, at pH 7.4, temperature not specified in the publication); 0.0009 mM for ibrutinib (isoform UGT1A8, at pH 7.4, temperature not specified in the publication); 0.0011 mM for trametinib (isoform UGT1A4, at pH 7.4, temperature not specified in the publication); 0.0013 mM for trametinib (isoform UGT1A1, at pH 7.4, temperature not specified in the publication); 0.0014 mM for ibrutinib (isoform UGT1A1, at pH 7.4, temperature not specified in the publication); 0.0019 mM for trametinib (isoform UGT1A10, at pH 7.4, temperature not specified in the publication); 0.002 mM for nintedanib (isoform UGT1A7, at pH 7.4, temperature not specified in the publication); 0.0022 mM for dabrafenib (isoform UGT1A7, at pH 7.4, temperature not specified in the publication); 0.0023 mM for nintedanib (isoform UGT1A10, at pH 7.4, temperature not specified in the publication); 0.0027 mM for nintedanib (isoform UGT1A8, at pH 7.4, temperature not specified in the publication); 0.0028 mM for nintedanib (isoform UGT1A1, at pH 7.4, temperature not specified in the publication); 0.0037 mM for ibrutinib (isoform UGT1A10, at pH 7.4, temperature not specified in the publication); 0.0043 mM for ibrutinib (isoform UGT2B15, at pH 7.4, temperature not specified in the publication); 0.00441 mM for dabrafenib (isoform UGT1A8, at pH 7.4, temperature not specified in the publication); 0.0048 mM for dabrafenib (isoform UGT1A10, at pH 7.4, temperature not specified in the publication); 0.0048 mM for dabrafenib (isoform UGT1A9, at pH 7.4, temperature not specified in the publication); 0.0059 mM for ibrutinib (isoform UGT1A3, at pH 7.4, temperature not specified in the publication); 0.0088 mM for dabrafenib (isoform UGT1A1, at pH 7.4, temperature not specified in the publication); 0.009 mM for nintedanib (isoform UGT2B7, at pH 7.4, temperature not specified in the publication); 0.0095 mM for ibrutinib (isoform UGT1A9, at pH 7.4, temperature not specified in the publication); 0.012 mM for ibrutinib (isoform UGT2B7, at pH 7.4, temperature not specified in the publication); 0.013 mM for ibrutinib (isoform UGT2B7, at pH 7.4, temperature not specified in the publication); 0.016 mM for trametinib (isoform UGT1A7, at pH 7.4, temperature not specified in the publication); 0.016 mM for trametinib (isoform UGT2B7, at pH 7.4, temperature not specified in the publication); 0.016 mM for nintedanib (isoform UGT2B7, at pH 7.4, temperature not specified in the publication); 0.018 mM for nintedanib (isoform UGT2B15, at pH 7.4, temperature not specified in the publication); 0.023 mM for trametinib (isoform UGT1A3, at pH 7.4, temperature not specified in the publication); 0.023 mM for trametinib (isoform UGT2B7, at pH 7.4, temperature not specified in the publication); 0.027 mM for nintedanib (isoform UGT1A4, at pH 7.4, temperature not specified in the publication); 0.029 mM for dabrafenib (isoform UGT2B15, at pH 7.4, temperature not specified in the publication); 0.031 mM for ibrutinib (isoform UGT1A6, at pH 7.4, temperature not specified in the publication); 0.036 mM for trametinib (isoform UGT2B15, at pH 7.4, temperature not specified in the publication); 0.038 mM for dabrafenib (isoform UGT1A6, at pH 7.4, temperature not specified in the publication); 0.039 mM for trametinib (isoform UGT1A9, at pH 7.4, temperature not specified in the publication); 0.039 mM for dabrafenib (isoform UGT2B7, at pH 7.4, temperature not specified in the publication); 0.04 mM for dabrafenib (isoform UGT2B4, at pH 7.4, temperature not specified in the publication); 0.054 mM for trametinib (isoform UGT1A6, at pH 7.4, temperature not specified in the publication); 0.059 mM for nintedanib (isoform UGT1A6, at pH 7.4, temperature not specified in the publication); 0.07 mM for dabrafenib (isoform UGT2B7, at pH 7.4, temperature not specified in the publication); 0.083 mM for ibrutinib (isoform UGT2B4, at pH 7.4, temperature not specified in the publication)
IC50: 0.09 mM for trametinib (isoform UGT1A8, at pH 7.4, temperature not specified in the publication); 0.094 mM for dabrafenib (isoform UGT1A4, at pH 7.4, temperature not specified in the publication); 0.1 mM for BIBF 1202 (IC50 above 0.1 mM, isoform UGT1A1, at pH 7.4, temperature not specified in the publication); 0.1 mM for BIBF 1202 (IC50 above 0.1 mM, isoform UGT1A10, at pH 7.4, temperature not specified in the publication); 0.1 mM for dabrafenib (IC50 above 0.1 mM, isoform UGT1A3, at pH 7.4, temperature not specified in the publication); 0.1 mM for BIBF 1202 (IC50 above 0.1 mM, isoform UGT1A3, at pH 7.4, temperature not specified in the publication); 0.1 mM for BIBF 1202 (IC50 above 0.1 mM, isoform UGT1A4, at pH 7.4, temperature not specified in the publication); 0.1 mM for BIBF 1202 (IC50 above 0.1 mM, isoform UGT1A7, at pH 7.4, temperature not specified in the publication); 0.1 mM for BIBF 1202 (IC50 above 0.1 mM, isoform UGT1A8, at pH 7.4, temperature not specified in the publication); 0.1 mM for BIBF 1202 (IC50 above 0.1 mM, isoform UGT1A9, at pH 7.4, temperature not specified in the publication); 0.1 mM for BIBF 1202 (IC50 above 0.1 mM, isoform UGT2B15, at pH 7.4, temperature not specified in the publication); 0.1 mM for trametinib (IC50 above 0.1 mM, isoform UGT2B4, at pH 7.4, temperature not specified in the publication); 0.1 mM for BIBF 1202 (IC50 above 0.1 mM, isoform UGT2B4, at pH 7.4, temperature not specified in the publication); 0.1 mM for BIBF 1202 (IC50 above 0.1 mM, isoform UGT2B7, at pH 7.4, temperature not specified in the publication); 0.18 mM for nintedanib (IC50 above 0.1 mM, isoform UGT2B41, at pH 7.4, temperature not specified in the publication)
Localisation: microsome
Source tissue: liver
Cloning: expressed in HEK-293T cells
Names used: UDP-glucuronosyltransferase; UGT1A1 (isoform); UGT1A10 (isoform); UGT1A3 (isoform); UGT1A4 (isoform); UGT1A6 (isoform); UGT1A7 (isoform); UGT1A8 (isoform); UGT1A9 (isoform); UGT2B15 (isoform); UGT2B4 (isoform); UGT2B7 (isoform)

Shi, X.; Zhang, G.; Ge, G.; Guo, Z.; Song, Y.; Su, D.; Shan, L. In Vitro metabolism of auriculasin and its inhibitory effects on human cytochrome P450 and UDP-glucuronosyltransferase enzymes (2019), Chem. Res. Toxicol., 32, 2125-2134 .
Organisms: Homo sapiens
Substrates and products: 4-methylumbelliferone + UDP-glucuronate -> UDP + 4-methylumbelliferyl beta-D-glucuronide
Inhibitors (-): auriculasin (auriculasin inhibits isoforms UGT1A6, UGT1A8, UGT1A10, and UGT2B7 completely at 0.1 mM. Isoforms UGT1A1, UGT1A3, UGT1A7, UGT1A9, UGT2B4, and UGT2B15 show about 60%, 95%, 90%, 96%, 55% and 42% residual activity at 0.1 mM auriculasin, respectively)
Ki: 0.00501 mM for auriculasin (isoform UGT1A8, at pH 7.4 and 37°C)
IC50: 0.00829 mM for auriculasin (isoform UGT1A8, at pH 7.4 and 37°C)
Localisation: microsome
Source tissue: liver
Names used: UDP-glucuronosyltransferase; UGT1A1 (isoform); UGT1A10 (isoform); UGT1A3 (isoform); UGT1A6 (isoform); UGT1A7 (isoform); UGT1A8 (isoform); UGT1A9 (isoform); UGT2B15 (isoform); UGT2B4 (isoform); UGT2B7 (isoform)

Du, Z.; Cao, Y.F.; Li, S.N.; Hu, C.M.; Fu, Z.W.; Huang, C.T.; Sun, X.Y.; Liu, Y.Z.; Yang, K.; Fang, Z.Z. Inhibition of UDP-glucuronosyltransferases (UGTs) by phthalate monoesters (2018), Chemosphere, 197, 7-13 .
Organisms: Homo sapiens
Substrates and products: 4-methylumbelliferone + UDP-glucuronate -> UDP + 4-methylumbelliferyl beta-D-glucuronide
Metals and ions: Mg2+ (5 mM used in assay conditions)
Inhibitors (-): monobenzyl phthalate (isoform UGT1A9 shows 92.49% inhibition at 0.1 mM); monobutyl phthalate; monocyclohexyl phthalate (isoform UGT1A9 shows 95.9% inhibition at 0.1 mM); monoethyl phthalate; monoethylhexyl phthalate (isoform UGT1A7 shows 85.26% inhibition at 0.1 mM, isoform UGT1A9 shows 97.61% inhibition at 0.1 mM); monohexyl phthalate (isoform UGT1A9 shows 85.83% inhibition at 0.1 mM); monomethyl phthalate; monooctyl phthalate (isoform UGT1A9 shows 91.21% inhibition at 0.1 mM); 0.1 mM phthalate monoesters exhibit weak inhibition towards isoforms UGT1A10, UGT2B4, UGT2B7, UGT2B15 and UGT2B17 by reducing the glucuronidation less than 80%
Ki: 0.00009 mM for monocyclohexyl phthalate (isoform UGT1A9, at pH 7.4 and 37°C); 0.00016 mM for monooctyl phthalate (isoform UGT1A9, at pH 7.4 and 37°C); 0.00117 mM for monoethylhexyl phthalate (isoform UGT1A9, at pH 7.4 and 37°C); 0.00213 mM for monobenzyl phthalate (isoform UGT1A9, at pH 7.4 and 37°C); 0.00746 mM for monohexyl phthalate (isoform UGT1A9, at pH 7.4 and 37°C); 0.01125 mM for monoethylhexyl phthalate (isoform UGT1A7, at pH 7.4 and 37°C)
IC50: 0.00157 mM for monoethylhexyl phthalate (isoform UGT1A9, at pH 7.4 and 37°C); 0.00329 mM for monocyclohexyl phthalate (isoform UGT1A9, at pH 7.4 and 37°C); 0.00758 mM for monooctyl phthalate (isoform UGT1A9, at pH 7.4 and 37°C); 0.00936 mM for monobenzyl phthalate (isoform UGT1A9, at pH 7.4 and 37°C); 0.01071 mM for monoethylhexyl phthalate (isoform UGT1A7, at pH 7.4 and 37°C); 0.01246 mM for monohexyl phthalate (isoform UGT1A9, at pH 7.4 and 37°C)
Cloning: expressed in baculovirus-infected insect cells
Names used: UDP-glucuronosyltransferase; UGT1A1 (isoform); UGT1A10 (isoform); UGT1A3 (isoform); UGT1A6 (isoform); UGT1A7 (isoform); UGT1A8 (isoform); UGT1A9 (isoform); UGT2B15 (isoform); UGT2B17 (isoform); UGT2B4 (isoform); UGT2B7 (isoform)